MNXR157179: Exchange of TrpLeuVal

Reaction: Tryptophanyl-Leucyl-Valine (MNXM744940) [side 1] = Tryptophanyl-Leucyl-Valine (MNXM744940) [side 2]
Mass and charge balanced. Transport between compartments.
Compounds:
- Tryptophanyl-Leucyl-Valine (MNXM744940; biggM:trpleuval), C22H32N4O4, charge 0, SMILES CC(C)C[C@H](NC(=O)[C@H](N)CC1=CNC2=C1C=CC=C2)C(=O)N[C@@H](C(=O)O)C(C)C

The same reaction in each source database:
- BiGG EX_trpleuval_e (Exchange of TrpLeuVal): Tryptophanyl-Leucyl-Valine [model boundary] = Tryptophanyl-Leucyl-Valine [extracellular]
